Enzyme: L-serine kinase (ADP)
EC 2.7.1.226
Class: Transferases > Transferring phosphorus-containing groups > Phosphotransferases with an alcohol group as acceptor
Systematic name: ADP:L-serine 3-phosphotransferase
Also called: serK (gene name)

Reaction
ADP + L-serine = AMP + O-phospho-L-serine

Reactions in KEGG
ADP + L-Serine <=> AMP + O-Phospho-L-serine (R12342)

Substrates
ADP; L-serine

Products
AMP; O-phospho-L-serine

Pathways
Cysteine and methionine metabolism (map00270)
Metabolic pathways (map01100)

Comment
The enzyme, characterized in the hyperthermophilic archaeon Thermococcus kodakarensis, participates in L-cysteine biosynthesis.

Orthologs
L-serine kinase (ADP) (serK, K23370)

History
EC 2.7.1.226 created 2019

References
Makino Y et al. An archaeal ADP-dependent serine kinase involved in cysteine biosynthesis and serine metabolism. Nat Commun 7:13446 (2016) PMID:27857065
Nagata R et al. Structural Study on the Reaction Mechanism of a Free Serine Kinase Involved in Cysteine Biosynthesis. ACS Chem Biol 12:1514-1523 (2017) PMID:28358477
